Plant Extracts (part 10 of 21)
Homo sapiens, Comparative Toxicogenomics Database, MeSH D010936

- [Plant Extracts co-treated with Resveratrol] results in decreased expression of LINC00482 mRNA (PMID 23557933)
- [Plant Extracts co-treated with Resveratrol] results in decreased expression of LINC00523 mRNA (PMID 23557933)
- [Plant Extracts co-treated with Resveratrol] results in decreased expression of LINC00528 mRNA (PMID 23557933)
- [Plant Extracts co-treated with Resveratrol] results in decreased expression of LINC00574 mRNA (PMID 23557933)
- [Plant Extracts co-treated with Resveratrol] results in decreased expression of LINC00652 mRNA (PMID 23557933)
- [Plant Extracts co-treated with Resveratrol] results in decreased expression of LINC00671 mRNA (PMID 23557933)
- [Plant Extracts co-treated with Resveratrol] results in decreased expression of LINC01121 mRNA (PMID 23557933)
- [Plant Extracts co-treated with Resveratrol] results in decreased expression of LINC01140 mRNA (PMID 23557933)
- [Plant Extracts co-treated with Resveratrol] results in decreased expression of LINC01555 mRNA (PMID 23557933)
- [Plant Extracts co-treated with Resveratrol] results in decreased expression of LINC01558 mRNA (PMID 23557933)
- [Plant Extracts co-treated with Resveratrol] results in decreased expression of LINC01565 mRNA (PMID 23557933)
- [Plant Extracts co-treated with Resveratrol] results in decreased expression of LINC01587 mRNA (PMID 23557933)
- [Plant Extracts co-treated with Resveratrol] results in decreased expression of LINC01600 mRNA (PMID 23557933)
- [Plant Extracts co-treated with Resveratrol] results in decreased expression of LINC01620 mRNA (PMID 23557933)
- [Plant Extracts co-treated with Resveratrol] results in decreased expression of LINC02870 mRNA (PMID 23557933)
- [Plant Extracts co-treated with Resveratrol] results in decreased expression of LINC02875 mRNA (PMID 23557933)
- [Plant Extracts co-treated with Resveratrol] results in decreased expression of LINGO3 mRNA (PMID 23557933)
- [Plant Extracts co-treated with Resveratrol] results in increased expression of LINS1 mRNA (PMID 23557933)
- [Plant Extracts co-treated with Resveratrol] results in decreased expression of LIPG mRNA (PMID 23557933)
- [Plant Extracts co-treated with Resveratrol] results in decreased expression of LLCFC1 mRNA (PMID 23557933)
- [Plant Extracts co-treated with Resveratrol] results in decreased expression of LLPH mRNA (PMID 23557933)
- [Plant Extracts co-treated with Resveratrol] results in increased expression of LLPH mRNA (PMID 23557933)
- [Plant Extracts co-treated with Resveratrol] results in decreased expression of LMAN1L mRNA (PMID 23557933)
- [Plant Extracts co-treated with Resveratrol] results in increased expression of LMAN2 mRNA (PMID 23557933)
- [Plant Extracts co-treated with Resveratrol] results in increased expression of LMBRD2 mRNA (PMID 23557933)
- [Plant Extracts co-treated with Resveratrol] results in decreased expression of LMCD1 mRNA (PMID 23557933)
- [Plant Extracts co-treated with Resveratrol] results in decreased expression of LMO1 mRNA (PMID 23557933)
- [Plant Extracts co-treated with Resveratrol] results in decreased expression of LMOD1 mRNA (PMID 23557933)
- [Plant Extracts co-treated with Resveratrol] results in decreased expression of LMTK3 mRNA (PMID 23557933)
- [Plant Extracts co-treated with Resveratrol] results in decreased expression of LMX1A mRNA (PMID 23557933)
- [Plant Extracts co-treated with Resveratrol] results in decreased expression of LMX1B mRNA (PMID 23557933)
- [Plant Extracts co-treated with Resveratrol] results in increased expression of LONP1 mRNA (PMID 23557933)
- [Plant Extracts co-treated with Resveratrol] results in increased expression of LONP2 mRNA (PMID 23557933)
- [Plant Extracts co-treated with Resveratrol] results in increased expression of LONRF3 mRNA (PMID 23557933)
- [Plant Extracts co-treated with Resveratrol] results in decreased expression of LOXL4 mRNA (PMID 23557933)
- [Plant Extracts co-treated with Resveratrol] results in increased expression of LPCAT2 mRNA (PMID 23557933)
- [Plant Extracts co-treated with Resveratrol] results in decreased expression of LPCAT4 mRNA (PMID 23557933)
- [Plant Extracts co-treated with Resveratrol] results in increased expression of LPGAT1 mRNA (PMID 23557933)
- [Plant Extracts co-treated with Resveratrol] results in increased expression of LPIN1 mRNA (PMID 23557933)
- MK-886 inhibits the reaction [Plant Extracts results in increased activity of LPL protein] (PMID 15975614)
- MK-886 inhibits the reaction [Plant Extracts results in increased expression of LPL mRNA] (PMID 15975614)
- [Plant Extracts co-treated with Resveratrol] results in decreased expression of LRAT mRNA (PMID 23557933)
- [Plant Extracts co-treated with Resveratrol] results in decreased expression of LRATD1 mRNA (PMID 23557933)
- [Plant Extracts co-treated with Resveratrol] results in decreased expression of LRFN3 mRNA (PMID 23557933)
- [Plant Extracts co-treated with Resveratrol] results in decreased expression of LRFN5 mRNA (PMID 23557933)
- [Plant Extracts co-treated with Resveratrol] results in decreased expression of LRIT1 mRNA (PMID 23557933)
- [Plant Extracts co-treated with Resveratrol] results in decreased expression of LRP4 mRNA (PMID 23557933)
- [Plant Extracts co-treated with Resveratrol] results in increased expression of LRR1 mRNA (PMID 23557933)
- [Plant Extracts co-treated with Resveratrol] results in decreased expression of LRRC10 mRNA (PMID 23557933)
- [Plant Extracts co-treated with Resveratrol] results in decreased expression of LRRC18 mRNA (PMID 23557933)
- [Plant Extracts co-treated with Resveratrol] results in decreased expression of LRRC26 mRNA (PMID 23557933)
- [Plant Extracts co-treated with Resveratrol] results in decreased expression of LRRC3 mRNA (PMID 23557933)
- [Plant Extracts co-treated with Resveratrol] results in increased expression of LRRC39 mRNA (PMID 23557933)
- [Plant Extracts co-treated with Resveratrol] results in increased expression of LRRC40 mRNA (PMID 23557933)
- [Plant Extracts co-treated with Resveratrol] results in increased expression of LRRC47 mRNA (PMID 23557933)
- [Plant Extracts co-treated with Resveratrol] results in decreased expression of LRRC52 mRNA (PMID 23557933)
- [Plant Extracts co-treated with Resveratrol] results in decreased expression of LRRC53 mRNA (PMID 23557933)
- [Plant Extracts co-treated with Resveratrol] results in decreased expression of LRRC55 mRNA (PMID 23557933)
- [Plant Extracts co-treated with Resveratrol] results in decreased expression of LRRC61 mRNA (PMID 23557933)
- [Plant Extracts co-treated with Resveratrol] results in decreased expression of LRRC71 mRNA (PMID 23557933)
- [Plant Extracts co-treated with Resveratrol] results in decreased expression of LRRC75B mRNA (PMID 23557933)
- [Plant Extracts co-treated with Resveratrol] results in increased expression of LRRFIP1 mRNA (PMID 23557933)
- [Plant Extracts co-treated with Resveratrol] results in increased expression of LRRFIP2 mRNA (PMID 23557933)
- [Plant Extracts co-treated with Resveratrol] results in increased expression of LRRK2 mRNA (PMID 23557933)
- Plant Extracts inhibits the reaction [[Paraquat co-treated with Maneb] results in increased phosphorylation of LRRK2 protein] (PMID 34897981)
- [Plant Extracts co-treated with Resveratrol] results in decreased expression of LRRN4CL mRNA (PMID 23557933)
- [Plant Extracts co-treated with Resveratrol] results in decreased expression of LRTM1 mRNA (PMID 23557933)
- [Plant Extracts co-treated with Resveratrol] results in decreased expression of LRTOMT mRNA (PMID 23557933)
- [Plant Extracts co-treated with Resveratrol] results in increased expression of LSM10 mRNA (PMID 23557933)
- [Plant Extracts co-treated with Resveratrol] results in increased expression of LSM14A mRNA (PMID 23557933)
- [Plant Extracts co-treated with Resveratrol] results in increased expression of LSM14B mRNA (PMID 23557933)
- [Plant Extracts co-treated with Resveratrol] results in increased expression of LSM6 mRNA (PMID 23557933)
- [Plant Extracts co-treated with Resveratrol] results in increased expression of LSM8 mRNA (PMID 23557933)
- [Plant Extracts co-treated with Resveratrol] results in decreased expression of LTA mRNA (PMID 23557933)
- [Plant Extracts results in increased abundance of Cannabinoids] inhibits the reaction [TNF protein results in increased expression of LTB mRNA] (PMID 31250491)
- [Plant Extracts co-treated with Resveratrol] results in decreased expression of LTB4R2 mRNA (PMID 23557933)
- [Plant Extracts co-treated with Resveratrol] results in decreased expression of LTBP2 mRNA (PMID 23557933)
- Plant Extracts inhibits the reaction [Oxygen deficiency results in increased expression of LTBR mRNA] (PMID 23452621)
- [Plant Extracts co-treated with Resveratrol] results in increased expression of LTN1 mRNA (PMID 23557933)
- [Plant Extracts co-treated with Resveratrol] results in increased expression of LUC7L mRNA (PMID 23557933)
- [Plant Extracts co-treated with Resveratrol] results in increased expression of LUC7L2 mRNA (PMID 23557933)
- [Plant Extracts co-treated with Resveratrol] results in decreased expression of LY6D mRNA (PMID 23557933)
- [Plant Extracts co-treated with Resveratrol] results in decreased expression of LY6E mRNA (PMID 23557933)
- [Plant Extracts co-treated with Resveratrol] results in decreased expression of LY6G6C mRNA (PMID 23557933)
- [Plant Extracts co-treated with Resveratrol] results in decreased expression of LY6H mRNA (PMID 23557933)
- [Plant Extracts co-treated with Resveratrol] results in increased expression of LY75 mRNA (PMID 23557933)
- [Plant Extracts co-treated with Resveratrol] results in increased expression of LYN mRNA (PMID 23557933)
- [Plant Extracts co-treated with Resveratrol] results in decreased expression of LYPD1 mRNA (PMID 23557933)
- [Plant Extracts co-treated with Resveratrol] results in decreased expression of LYPD5 mRNA (PMID 23557933)
- [Plant Extracts co-treated with Resveratrol] results in decreased expression of LYPD6 mRNA (PMID 23557933)
- [Plant Extracts co-treated with Resveratrol] results in decreased expression of LYPLA2P1 mRNA (PMID 23557933)
- [Plant Extracts co-treated with Resveratrol] results in increased expression of LYRM7 mRNA (PMID 23557933)
- [Plant Extracts co-treated with Resveratrol] results in increased expression of LYST mRNA (PMID 23557933)
- [Plant Extracts co-treated with Resveratrol] results in increased expression of LZIC mRNA (PMID 23557933)
- [Plant Extracts co-treated with Resveratrol] results in increased expression of LZTFL1 mRNA (PMID 23557933)
- [Plant Extracts co-treated with Resveratrol] results in increased expression of LZTR1 mRNA (PMID 23557933)
- [Plant Extracts co-treated with Resveratrol] results in increased expression of MACF1 mRNA (PMID 23557933)
- Plant Extracts affects the reaction [Lipopolysaccharides affects the expression of MAD2L1 mRNA] (PMID 28070326)
- [Plant Extracts co-treated with Resveratrol] results in decreased expression of MAD2L1BP mRNA (PMID 23557933)
- [Plant Extracts co-treated with Resveratrol] results in increased expression of MAD2L1BP mRNA (PMID 23557933)
- [Plant Extracts co-treated with Resveratrol] results in decreased expression of MADCAM1 mRNA (PMID 23557933)
- [Plant Extracts co-treated with Resveratrol] results in increased expression of MAEA mRNA (PMID 23557933)
- [Plant Extracts co-treated with Resveratrol] results in decreased expression of MAFA mRNA (PMID 23557933)
- [Plant Extracts co-treated with Resveratrol] results in decreased expression of MAGEA12 mRNA (PMID 23557933)
- [Plant Extracts co-treated with Resveratrol] results in decreased expression of MAGEA3 mRNA (PMID 23557933)
- [Plant Extracts co-treated with Resveratrol] results in decreased expression of MAGEA4 mRNA (PMID 23557933)
- [Plant Extracts co-treated with Resveratrol] results in decreased expression of MAGEA8 mRNA (PMID 23557933)
- [Plant Extracts co-treated with Resveratrol] results in decreased expression of MAGEA9 mRNA (PMID 23557933)
- [Plant Extracts co-treated with Resveratrol] results in decreased expression of MAGEB2 mRNA (PMID 23557933)
- [Plant Extracts co-treated with Resveratrol] results in decreased expression of MAGEB6B mRNA (PMID 23557933)
- [Plant Extracts co-treated with Resveratrol] results in increased expression of MAGOH mRNA (PMID 23557933)
- [Plant Extracts co-treated with Resveratrol] results in increased expression of MAK16 mRNA (PMID 23557933)
- [Plant Extracts co-treated with Resveratrol] results in increased expression of MALAT1 mRNA (PMID 23557933)
- [Plant Extracts co-treated with Resveratrol] results in decreased expression of MALL mRNA (PMID 23557933)
- [Plant Extracts co-treated with Resveratrol] results in increased expression of MALT1 mRNA (PMID 23557933)
- [Plant Extracts co-treated with Resveratrol] results in decreased expression of MAMDC4 mRNA (PMID 23557933)
- [Plant Extracts co-treated with Resveratrol] results in decreased expression of MAMSTR mRNA (PMID 23557933)
- [Plant Extracts co-treated with Resveratrol] results in decreased expression of MAP1B mRNA (PMID 23557933)
- [Plant Extracts co-treated with Resveratrol] results in decreased expression of MAP1LC3C mRNA (PMID 23557933)
- [Plant Extracts co-treated with Resveratrol] results in increased expression of MAP2K7 mRNA (PMID 23557933)
- Plant Extracts inhibits the reaction [Oxygen deficiency results in increased expression of MAP3K1 mRNA] (PMID 23452621)
- [Plant Extracts co-treated with Resveratrol] results in increased expression of MAP3K2 mRNA (PMID 23557933)
- [Plant Extracts co-treated with Resveratrol] results in increased expression of MAP3K4 mRNA (PMID 23557933)
- 6-hydroxy-2,5,7,8-tetramethylchroman-2-carboxylic acid inhibits the reaction [Plant Extracts results in increased phosphorylation of MAP3K5 protein] (PMID 20206247)
- Ascorbic Acid inhibits the reaction [Plant Extracts results in increased phosphorylation of MAP3K5 protein] (PMID 20206247)
- Deferoxamine inhibits the reaction [Plant Extracts results in increased phosphorylation of MAP3K5 protein] (PMID 20206247)
- [Plant Extracts co-treated with Resveratrol] results in increased expression of MAP3K5 mRNA (PMID 23557933)
- [Plant Extracts co-treated with Resveratrol] results in increased expression of MAP3K7 mRNA (PMID 23557933)
- [Plant Extracts co-treated with Resveratrol] results in decreased expression of MAP4K2 mRNA (PMID 23557933)
- [Plant Extracts co-treated with Resveratrol] results in increased expression of MAP4K3 mRNA (PMID 23557933)
- [Plant Extracts co-treated with Resveratrol] results in increased expression of MAP4K4 mRNA (PMID 23557933)
- [Plant Extracts co-treated with Resveratrol] results in increased expression of MAP4K5 mRNA (PMID 23557933)
- [Plant Extracts co-treated with Resveratrol] results in increased expression of MAP7D3 mRNA (PMID 23557933)
- [Plant Extracts co-treated with Resveratrol] results in increased expression of MAPDA mRNA (PMID 23557933)
- 2-(2-amino-3-methoxyphenyl)-4H-1-benzopyran-4-one inhibits the reaction [Plant Extracts results in increased phosphorylation of MAPK1 protein] (PMID 21297082)
- 2-(2-chloro-4-iodophenylamino)-N-cyclopropylmethoxy-3,4-difluorobenzamide inhibits the reaction [Plant Extracts results in increased phosphorylation of MAPK1 protein] (PMID 24646717)
- Plant Extracts affects the reaction [Contrast Media affects the phosphorylation of MAPK1 protein] (PMID 25603236)
- Plant Extracts affects the reaction [Diatrizoate affects the phosphorylation of MAPK1 protein] (PMID 25603236)
- Plant Extracts inhibits the reaction [Lipopolysaccharides results in increased phosphorylation of MAPK1 protein] (PMID 29217270)
- Plant Extracts inhibits the reaction [sphingosine 1-phosphate results in increased activity of and results in increased phosphorylation of MAPK1 protein] (PMID 22251058)
- Plant Extracts inhibits the reaction [Tetradecanoylphorbol Acetate results in increased phosphorylation of MAPK1 protein] (PMID 30259628, 32519806)
- U 0126 inhibits the reaction [Plant Extracts results in increased phosphorylation of MAPK1 protein] (PMID 24646717)
- U 0126 promotes the reaction [Plant Extracts results in decreased phosphorylation of MAPK1 protein] (PMID 28181379)
- [Plant Extracts co-treated with Resveratrol] results in decreased expression of MAPK11 mRNA (PMID 23557933)
- [Plant Extracts co-treated with Resveratrol] results in increased expression of MAPK14 mRNA (PMID 23557933)
- [Plant Extracts co-treated with Resveratrol] results in decreased expression of MAPK15 mRNA (PMID 23557933)
- 2-(2-amino-3-methoxyphenyl)-4H-1-benzopyran-4-one inhibits the reaction [Plant Extracts results in increased phosphorylation of MAPK3 protein] (PMID 21297082)
- 2-(2-chloro-4-iodophenylamino)-N-cyclopropylmethoxy-3,4-difluorobenzamide inhibits the reaction [Plant Extracts results in increased phosphorylation of MAPK3 protein] (PMID 24646717)
- MAPK3 mRNA inhibits the reaction [Plant Extracts affects the localization of NFE2L2 protein] (PMID 21840424)
- Plant Extracts affects the reaction [Contrast Media affects the phosphorylation of MAPK3 protein] (PMID 25603236)
- Plant Extracts affects the reaction [Diatrizoate affects the phosphorylation of MAPK3 protein] (PMID 25603236)
- Plant Extracts inhibits the reaction [Lipopolysaccharides results in increased phosphorylation of MAPK3 protein] (PMID 29217270)
- Plant Extracts inhibits the reaction [sphingosine 1-phosphate results in increased activity of and results in increased phosphorylation of MAPK3 protein] (PMID 22251058)
- Plant Extracts inhibits the reaction [Tetradecanoylphorbol Acetate results in increased phosphorylation of MAPK3 protein] (PMID 30259628, 32519806)
- U 0126 inhibits the reaction [Plant Extracts results in increased phosphorylation of MAPK3 protein] (PMID 24646717)
- U 0126 promotes the reaction [Plant Extracts results in decreased phosphorylation of MAPK3 protein] (PMID 28181379)
- [Plant Extracts co-treated with Resveratrol] results in decreased expression of MAPK4 mRNA (PMID 23557933)
- 6-hydroxy-2,5,7,8-tetramethylchroman-2-carboxylic acid inhibits the reaction [Plant Extracts results in increased phosphorylation of MAPK8 protein] (PMID 20206247)
- Ascorbic Acid inhibits the reaction [Plant Extracts results in increased phosphorylation of MAPK8 protein] (PMID 20206247)
- Deferoxamine inhibits the reaction [Plant Extracts results in increased phosphorylation of MAPK8 protein] (PMID 20206247)
- [Plant Extracts co-treated with Resveratrol] results in increased expression of MAPK8 mRNA (PMID 23557933)
- pyrazolanthrone inhibits the reaction [Plant Extracts results in increased phosphorylation of MAPK8 protein] (PMID 20206247)
- [Plant Extracts co-treated with Resveratrol] results in decreased expression of MAPK8IP1 mRNA (PMID 23557933)
- 6-hydroxy-2,5,7,8-tetramethylchroman-2-carboxylic acid inhibits the reaction [Plant Extracts results in increased phosphorylation of MAPK9 protein] (PMID 20206247)
- Ascorbic Acid inhibits the reaction [Plant Extracts results in increased phosphorylation of MAPK9 protein] (PMID 20206247)
- Deferoxamine inhibits the reaction [Plant Extracts results in increased phosphorylation of MAPK9 protein] (PMID 20206247)
- [Plant Extracts co-treated with Resveratrol] results in increased expression of MAPK9 mRNA (PMID 23557933)
- pyrazolanthrone inhibits the reaction [Plant Extracts results in increased phosphorylation of MAPK9 protein] (PMID 20206247)
- [Plant Extracts co-treated with Resveratrol] results in increased expression of MAPKAP1 mRNA (PMID 23557933)
- [Plant Extracts co-treated with Resveratrol] results in increased expression of MAPRE1 mRNA (PMID 23557933)
- [Plant Extracts co-treated with Resveratrol] results in decreased expression of MARCHF4 mRNA (PMID 23557933)
- [Plant Extracts co-treated with Resveratrol] results in increased expression of MARCHF5 mRNA (PMID 23557933)
- [Plant Extracts co-treated with Resveratrol] results in increased expression of MARCHF6 mRNA (PMID 23557933)
- [Plant Extracts co-treated with Resveratrol] results in increased expression of MARCHF7 mRNA (PMID 23557933)
- [Plant Extracts co-treated with Resveratrol] results in decreased expression of MARCHF9 mRNA (PMID 23557933)
- [Plant Extracts co-treated with Resveratrol] results in decreased expression of MARK4 mRNA (PMID 23557933)
- [Plant Extracts co-treated with Resveratrol] results in increased expression of MARS1 mRNA (PMID 23557933)
- [Plant Extracts co-treated with Resveratrol] results in decreased expression of MARVELD3 mRNA (PMID 23557933)
- [Plant Extracts co-treated with Resveratrol] results in decreased expression of MAS1L mRNA (PMID 23557933)
- [Plant Extracts co-treated with Resveratrol] results in decreased expression of MASP1 mRNA (PMID 23557933)
- [Plant Extracts co-treated with Resveratrol] results in decreased expression of MAST1 mRNA (PMID 23557933)
- [Plant Extracts co-treated with Resveratrol] results in decreased expression of MAST3 mRNA (PMID 23557933)
- [Plant Extracts co-treated with Resveratrol] results in decreased expression of MAZ mRNA (PMID 23557933)
- [Plant Extracts co-treated with Resveratrol] results in decreased expression of MBD6 mRNA (PMID 23557933)
- [Plant Extracts co-treated with Resveratrol] results in increased expression of MBLAC2 mRNA (PMID 23557933)
- [Plant Extracts co-treated with Resveratrol] results in increased expression of MBOAT1 mRNA (PMID 23557933)
- [Plant Extracts co-treated with Resveratrol] results in decreased expression of MBOAT7 mRNA (PMID 23557933)
- [Plant Extracts co-treated with Resveratrol] results in increased expression of MCCC1 mRNA (PMID 23557933)
- [Plant Extracts co-treated with Resveratrol] results in increased expression of MCCC2 mRNA (PMID 23557933)
- [Plant Extracts co-treated with Resveratrol] results in increased expression of MCEE mRNA (PMID 23557933)
- [Plant Extracts co-treated with Resveratrol] results in increased expression of MCFD2 mRNA (PMID 23557933)
- [Plant Extracts co-treated with Resveratrol] results in decreased expression of MCHR1 mRNA (PMID 23557933)
- [Plant Extracts co-treated with Resveratrol] results in increased expression of MCM3AP-AS1 mRNA (PMID 23557933)
- [Plant Extracts co-treated with Resveratrol] results in increased expression of MCM7 mRNA (PMID 23557933)
- [Plant Extracts co-treated with Resveratrol] results in increased expression of MCM9 mRNA (PMID 23557933)
- [Plant Extracts co-treated with Resveratrol] results in increased expression of MCMBP mRNA (PMID 23557933)
- [Plant Extracts co-treated with Resveratrol] results in decreased expression of MCRIP1 mRNA (PMID 23557933)
- [Plant Extracts co-treated with Resveratrol] results in decreased expression of MDGA2 mRNA (PMID 23557933)
- [Plant Extracts co-treated with Resveratrol] results in increased expression of MDM1 mRNA (PMID 23557933)
- [Plant Extracts co-treated with Resveratrol] results in increased expression of MDM2 mRNA (PMID 23557933)
- [Plant Extracts co-treated with Resveratrol] results in increased expression of ME1 mRNA (PMID 23557933)
- [Plant Extracts co-treated with Resveratrol] results in increased expression of ME2 mRNA (PMID 23557933)
- [Plant Extracts co-treated with Resveratrol] results in decreased expression of MEA1 mRNA (PMID 23557933)
- [Plant Extracts co-treated with Resveratrol] results in decreased expression of MECOM mRNA (PMID 23557933)
- [Plant Extracts co-treated with Resveratrol] results in increased expression of MED11 mRNA (PMID 23557933)
- [Plant Extracts co-treated with Resveratrol] results in increased expression of MED17 mRNA (PMID 23557933)
- [Plant Extracts co-treated with Resveratrol] results in increased expression of MED21 mRNA (PMID 23557933)
- [Plant Extracts co-treated with Resveratrol] results in increased expression of MED23 mRNA (PMID 23557933)
- [Plant Extracts co-treated with Resveratrol] results in decreased expression of MED25 mRNA (PMID 23557933)
- [Plant Extracts co-treated with Resveratrol] results in decreased expression of MED27 mRNA (PMID 23557933)
- [Plant Extracts co-treated with Resveratrol] results in increased expression of MED27 mRNA (PMID 23557933)
- [Plant Extracts co-treated with Resveratrol] results in increased expression of MED28 mRNA (PMID 23557933)
- [Plant Extracts co-treated with Resveratrol] results in increased expression of MED4 mRNA (PMID 23557933)
- [Plant Extracts co-treated with Resveratrol] results in increased expression of MED6 mRNA (PMID 23557933)
- [Plant Extracts co-treated with Resveratrol] results in increased expression of MED8 mRNA (PMID 23557933)
- [Plant Extracts co-treated with Resveratrol] results in decreased expression of MED9 mRNA (PMID 23557933)
- [Plant Extracts co-treated with Resveratrol] results in increased expression of MEFV mRNA (PMID 23557933)
- [Plant Extracts co-treated with Resveratrol] results in decreased expression of MEGF11 mRNA (PMID 23557933)
- [Plant Extracts co-treated with Resveratrol] results in decreased expression of MEOX1 mRNA (PMID 23557933)
- [Plant Extracts co-treated with Resveratrol] results in decreased expression of MESP1 mRNA (PMID 23557933)
- [Plant Extracts co-treated with Resveratrol] results in decreased expression of MET mRNA (PMID 23557933)
- [Plant Extracts co-treated with Resveratrol] results in increased expression of METAP1D mRNA (PMID 23557933)
- [Plant Extracts co-treated with Resveratrol] results in increased expression of METAP2 mRNA (PMID 23557933)
- [Plant Extracts co-treated with Resveratrol] results in increased expression of METTL14 mRNA (PMID 23557933)
- [Plant Extracts co-treated with Resveratrol] results in increased expression of METTL16 mRNA (PMID 23557933)
- [Plant Extracts co-treated with Resveratrol] results in increased expression of METTL23 mRNA (PMID 23557933)
- [Plant Extracts co-treated with Resveratrol] results in decreased expression of METTL26 mRNA (PMID 23557933)
- [Plant Extracts co-treated with Resveratrol] results in decreased expression of METTL27 mRNA (PMID 23557933)
- [Plant Extracts co-treated with Resveratrol] results in decreased expression of METTL6 mRNA (PMID 23557933)
- [Plant Extracts co-treated with Resveratrol] results in increased expression of METTL6 mRNA (PMID 23557933)
- [Plant Extracts co-treated with Resveratrol] results in decreased expression of MEX3B mRNA (PMID 23557933)
- [Plant Extracts co-treated with Resveratrol] results in decreased expression of MFAP2 mRNA (PMID 23557933)
- [Plant Extracts co-treated with Resveratrol] results in increased expression of MFAP3 mRNA (PMID 23557933)
- [Plant Extracts co-treated with Resveratrol] results in increased expression of MFN1 mRNA (PMID 23557933)
- [Plant Extracts co-treated with Resveratrol] results in increased expression of MFSD1 mRNA (PMID 23557933)
- [Plant Extracts co-treated with Resveratrol] results in increased expression of MGME1 mRNA (PMID 23557933)
- [Plant Extracts co-treated with Resveratrol] results in decreased expression of MIA mRNA (PMID 23557933)
- [Plant Extracts co-treated with Resveratrol] results in increased expression of MIA2 mRNA (PMID 23557933)
- [Plant Extracts co-treated with Resveratrol] results in increased expression of MIB1 mRNA (PMID 23557933)
- [Plant Extracts co-treated with Resveratrol] results in decreased expression of MICALL1 mRNA (PMID 23557933)
- [Plant Extracts co-treated with Resveratrol] results in increased expression of MIGA1 mRNA (PMID 23557933)
- [Plant Extracts co-treated with Resveratrol] results in increased expression of MINDY2 mRNA (PMID 23557933)
- [Plant Extracts co-treated with Resveratrol] results in increased expression of MIOS mRNA (PMID 23557933)
- [Plant Extracts co-treated with Resveratrol] results in decreased expression of MIOX mRNA (PMID 23557933)
- [Plant Extracts co-treated with Resveratrol] results in decreased expression of MIP mRNA (PMID 23557933)
- [Plant Extracts co-treated with Resveratrol] results in decreased expression of MIR105-1 mRNA (PMID 23557933)
- [Plant Extracts co-treated with Resveratrol] results in decreased expression of MIR1-1HG mRNA (PMID 23557933)
- [Plant Extracts co-treated with Resveratrol] results in decreased expression of MIR124-3 mRNA (PMID 23557933)
- [Plant Extracts co-treated with Resveratrol] results in decreased expression of MIR129-1 mRNA (PMID 23557933)
- [Plant Extracts co-treated with Resveratrol] results in decreased expression of MIR134 mRNA (PMID 23557933)
- [Plant Extracts co-treated with Resveratrol] results in decreased expression of MIR136 mRNA (PMID 23557933)
- [Plant Extracts co-treated with Resveratrol] results in decreased expression of MIR149 mRNA (PMID 23557933)
- [Plant Extracts co-treated with Resveratrol] results in decreased expression of MIR155HG mRNA (PMID 23557933)
- [Plant Extracts co-treated with Resveratrol] results in increased expression of MIR181B1 mRNA (PMID 23557933)
- [Plant Extracts co-treated with Resveratrol] results in decreased expression of MIR185 mRNA (PMID 23557933)
- [Plant Extracts co-treated with Resveratrol] results in increased expression of MIR186 mRNA (PMID 23557933)
- [Plant Extracts co-treated with Resveratrol] results in decreased expression of MIR187 mRNA (PMID 23557933)
- [Plant Extracts co-treated with Resveratrol] results in decreased expression of MIR188 mRNA (PMID 23557933)
- [Plant Extracts co-treated with Resveratrol] results in decreased expression of MIR1915HG mRNA (PMID 23557933)
- [Plant Extracts co-treated with Resveratrol] results in decreased expression of MIR196A1 mRNA (PMID 23557933)
- [Plant Extracts co-treated with Resveratrol] results in decreased expression of MIR208A mRNA (PMID 23557933)
- [Plant Extracts co-treated with Resveratrol] results in increased expression of MIR21 mRNA (PMID 23557933)
- [Plant Extracts co-treated with Resveratrol] results in decreased expression of MIR210 mRNA (PMID 23557933)
